O-Antigen nucleotide sugar biosynthesis (SABIO-RK pathway)

1. Phosphate + N-Acetylneuraminate <-> Phosphoenolpyruvate + H2O + N-Acetyl-D-mannosamine
   N-acetylneuraminate synthase (EC 2.5.1.56): Campylobacter jejuni neuB1 (Q7BC51)
2. CTP + N-Acetylneuraminate <-> Diphosphate + CMP-N-acetylneuraminate
   N-acylneuraminate cytidylyltransferase (EC 2.7.7.43): Mus musculus Cmas (Q99KK2); Oncorhynchus mykiss cmas (Q90WG6); Rattus norvegicus
   cofactors: Mg2+
3. dTDP-4-amino-4,6-dideoxy-D-glucose + 2-Oxoglutarate <-> L-Glutamate + dTDP-4-dehydro-6-deoxy-D-glucose
   dTDP-4-amino-4,6-dideoxy-D-glucose transaminase (EC 2.6.1.33): Escherichia coli vioA (Q9XCW4); Shigella dysenteriae vioA (Q6U1I3)
   cofactors: Pyridoxal phosphate
4. Acetyl-CoA + dTDP-4-amino-4,6-dideoxy-D-glucose <-> Coenzyme A + dTDP-4-acetamido-4,6-dideoxy-D-glucose
   dTDP-4-amino-4,6-dideoxy-D-glucose acyltransferase (EC 2.3.1.209): Escherichia coli vioB (Q9XCW3)
5. NADP+ + dTDP-L-rhamnose <-> H+ + NADPH + dTDP-4-dehydro-beta-L-rhamnose
   dTDP-4-dehydrorhamnose reductase (EC 1.1.1.133): Aneurinibacillus thermoaerophilus rmlD (Q93F84); Salmonella typhimurium rfbD (P26392)
6. NADP+ + GDP-D-rhamnose <-> H+ + NADPH + GDP-4-dehydro-D-rhamnose
7. NAD+ + GDP-D-rhamnose <-> NADH + H+ + GDP-4-dehydro-D-rhamnose
8. NADP+ + CDP-3,6-dideoxy-D-glucose <-> H+ + NADPH + CDP-4-dehydro-3,6-dideoxy-D-glucose
9. CDP-3,6-dideoxy-D-glucose <-> CDP-3,6-dideoxy-D-mannose
10. UTP + N-Acetyl-alpha-D-glucosamine 1-phosphate <-> Diphosphate + UDP-N-acetyl-D-glucosamine
   UDP-N-acetylglucosamine diphosphorylase (EC 2.7.7.23): Escherichia coli glmU (P0ACC7)
11. UTP + D-Glucose 1-phosphate <-> Diphosphate + UDPglucose
   UTP---glucose-1-phosphate uridylyltransferase (EC 2.7.7.9): Acer pseudoplatanus; Arabidopsis thaliana UGP2 (F4KGY8), UGP2 (Q9M9P3); Bos taurus UGP2 (Q07130); Cucumis melo Q19TV8; Escherichia coli; Felis silvestris catus; Homo sapiens UGP2 (Q16851); Hordeum vulgare Q43772; Oryctolagus cuniculus; Saccharomyces cerevisiae; Solanum tuberosum P19595; Sorghum bicolor
   UDP-N-acetylglucosamine diphosphorylase (EC 2.7.7.23): Escherichia coli glmU (P0ACC7); Sus scrofa
   glucose-1-phosphate cytidylyltransferase (EC 2.7.7.33): Salmonella typhi rfbF (Q8Z5I4)
   UTP-monosaccharide-1-phosphate uridylyltransferase (EC 2.7.7.64): Cucumis melo USP (Q0GZS3); Pisum sativum USP (Q5W915)
   activators (+): Glycerate 3-phosphate
   inhibitors (-): D-Galactose 1-phosphate; Phosphate; UDP; UDPgalactose
   cofactors: Mg2+
12. UTP + alpha-D-Glucose 1-phosphate <-> Diphosphate + UDP-D-glucose
   UTP---glucose-1-phosphate uridylyltransferase (EC 2.7.7.9): Arabidopsis thaliana UGP3 (F4IY62); Homo sapiens UGP2 (Q16851); Solanum tuberosum P19595
   UDP-N-acetylglucosamine diphosphorylase (EC 2.7.7.23): Arabidopsis thaliana
   inhibitors (-): UDP
   cofactors: Mg2+
13. D-Mannose 6-phosphate <-> beta-D-Fructose 6-phosphate
14. D-Mannose 6-phosphate <-> D-Mannose 1-phosphate
   phosphoglucomutase (EC 5.4.2.2): Zea mays
   phosphomannomutase (EC 5.4.2.8): Oryctolagus cuniculus; Pseudomonas aeruginosa; Zea mays
   activators (+): Glucose 1,6-bisphosphate; Mg2+
15. CTP + D-Glucose 1-phosphate <-> Diphosphate + CDPglucose
   glucose-1-phosphate cytidylyltransferase (EC 2.7.7.33): Salmonella typhi rfbF (Q8Z5I4)
16. D-Glucose 1-phosphate + dTTP <-> Diphosphate + dTDPglucose
   UTP---glucose-1-phosphate uridylyltransferase (EC 2.7.7.9): Escherichia coli
17. CTP + alpha-D-Glucose 1-phosphate <-> Diphosphate + CDPglucose
18. alpha-D-Glucose 1-phosphate + dTTP <-> Diphosphate + dTDP-D-glucose
   glucose-1-phosphate thymidylyltransferase (EC 2.7.7.24): Aneurinibacillus thermoaerophilus rmlA (Q9AGY4); Salmonella typhimurium rmlA (P26393)
   cofactors: Mg2+
19. NADP+ + dTDP-6-deoxy-L-talose <-> H+ + NADPH + dTDP-4-dehydro-beta-L-rhamnose
20. NAD+ + GDP-6-deoxy-D-talose <-> NADH + H+ + GDP-4-dehydro-D-rhamnose
21. NADP+ + GDP-6-deoxy-D-talose <-> H+ + NADPH + GDP-4-dehydro-D-rhamnose
22. dTDP-4-amino-4,6-dideoxy-D-galactose + 2-Oxoglutarate <-> L-Glutamate + dTDP-4-dehydro-6-deoxy-D-galactose
23. UDP-2-acetamido-4-amino-2,4,6-trideoxyglucose + 2-Oxoglutarate <-> L-Glutamate + UDP-2-acetamido-4-dehydro-2,6-dideoxyglucose
24. NADP+ + dTDP-D-fucose <-> H+ + NADPH + 4,6-Dideoxy-4-oxo-dTDP-D-glucose
25. NADP+ + GDP-L-fucose <-> H+ + NADPH + GDP-4-dehydro-D-rhamnose
   GDP-L-fucose synthase (EC 1.1.1.271): Escherichia coli
26. L-Glutamate + 3,6-Dideoxy-3-oxo-dTDP-D-glucose <-> 2-Oxoglutarate + dTDP-3-amino-3,6-dideoxy-D-glucose
27. dTDP-4-dehydro-6-deoxy-D-glucose <-> dTDP-4-dehydro-beta-L-rhamnose
   dTDP-4-dehydrorhamnose 3,5-epimerase (EC 5.1.3.13): Amycolatopsis orientalis; Aneurinibacillus thermoaerophilus rmlC (Q93F86); Salmonella typhimurium rfbC (P26394); Streptococcus entericus; Streptococcus suis rmlC (Q8GIQ0)
28. dTDP-4-dehydro-6-deoxy-D-glucose <-> dTDP-3-oxo-6-deoxy-D-glucose
29. NAD+ + H2O + CDP-4-dehydro-3,6-dideoxy-D-glucose <-> NADH + H+ + CDP-4-dehydro-6-deoxy-D-glucose
30. H2O + NADP+ + CDP-4-dehydro-3,6-dideoxy-D-glucose <-> H+ + NADPH + CDP-4-dehydro-6-deoxy-D-glucose
31. UDP-N-acetyl-D-glucosamine <-> UDP-N-acetyl-D-galactosamine
   UDP-glucose 4-epimerase (EC 5.1.3.2): Hordeum vulgare UGE1 (Q58IJ6)
32. H2O + UDP-N-acetyl-D-glucosamine <-> UDP + N-Acetyl-D-mannosamine
   UDP-N-acetylglucosamine 2-epimerase (EC 5.1.3.14): Escherichia coli wecB (P27828), wecB (Q8XAR8); Rattus norvegicus Gne (O35826)
   inhibitors (-): CMP-N-acetylneuraminate
33. UDP-N-acetyl-D-glucosamine <-> UDP-N-acetyl-D-mannosamine
   UDP-N-acetylglucosamine 2-epimerase (EC 5.1.3.14): Escherichia coli wecB (P27828), wecB (Q8XAR8); Methanococcus maripaludis wecB (Q6LZC4); Neisseria meningitidis; Rattus norvegicus Gne (O35826)
   inhibitors (-): UDP
34. 2 NAD+ + H2O + UDP-N-acetyl-D-glucosamine <-> 2 NADH + 2 H+ + UDP-N-acetyl-2-amino-2-deoxy-D-glucuronate
   UDP-N-acetylglucosamine 6-dehydrogenase (EC 1.1.1.136): Pseudomonas aeruginosa wbpA (P72132)
35. UDPglucose <-> UDPgalactose
   UDP-glucose 4-epimerase (EC 5.1.3.2): Arabidopsis thaliana UGE1 (Q42605), UGE3 (Q8LDN8), UGE4 (Q9C7W7), UGE5 (Q9SN58), UGE2 (Q9T0A7); Bos taurus; Escherichia coli galE (P09147); Homo sapiens GALE (Q14376); Streptococcus thermophilus galE (P21977)
   inhibitors (-): 6-Bromo-2-hydroxy-1-naphthalenecarboxaldehyde-O-uridine-oxime; UDP-6-deoxygalactose
   cofactors: NAD+
36. 2 NAD+ + H2O + UDPglucose <-> 2 NADH + H+ + UDPglucuronate
   UDP-glucose 6-dehydrogenase (EC 1.1.1.22): Arabidopsis thaliana UGD4 (Q9FM01), UGD3 (Q9LF33), UGD2 (Q9LIA8); Escherichia coli ugd (P76373); Homo sapiens UGDH (O60701); Lilium longiflorum; Phaseolus vulgaris; Streptococcus pyogenes hasB (P0C0F4); Zea mays
   inhibitors (-): UDPgalacturonate; UDPxylose
37. 2 NAD+ + H2O + UDP-D-glucose <-> 2 NADH + H+ + UDPglucuronate
   UDP-glucose 6-dehydrogenase (EC 1.1.1.22): Saccharum hybrid
   inhibitors (-): UDPxylose
38. UDP-D-glucose <-> UDP-D-galactose
   UDP-glucose 4-epimerase (EC 5.1.3.2): Escherichia coli galE (P09147), galT (P09148); Homo sapiens GALE (Q14376); Hordeum vulgare UGE1 (Q58IJ6); Pinus sylvestris; Populus canadensis
   inhibitors (-): UDP; UMP
   cofactors: NAD+
39. GTP + D-Mannose 1-phosphate <-> Diphosphate + GDPmannose
   mannose-1-phosphate guanylyltransferase (EC 2.7.7.13): Pseudomonas aeruginosa algA (P07874); Sus scrofa GMPPB (P0C5I2)
   inhibitors (-): D-Glucose 1-phosphate; GDP; GDPglucose; GMP
40. GTP + D-Mannose 1-phosphate <-> Diphosphate + GDP-D-mannose
   mannose-1-phosphate guanylyltransferase (EC 2.7.7.13): Bos taurus GMPPB (Q2YDJ9); Pseudomonas aeruginosa algA (P07874); Sus scrofa GMPPB (P0C5I2)
   cofactors: Mg2+
41. CDPglucose <-> H2O + CDP-4-dehydro-6-deoxy-D-glucose
42. dTDPglucose <-> H2O + dTDP-4-dehydro-6-deoxy-D-glucose
   dTDP-glucose 4,6-dehydratase (EC 4.2.1.46): Saccharopolyspora erythraea; Salmonella typhimurium rfbB (P26391)
   cofactors: NAD+
43. dTDPglucose <-> H2O + 4,6-Dideoxy-4-oxo-dTDP-D-glucose
44. dTDP-D-glucose <-> H2O + 4,6-Dideoxy-4-oxo-dTDP-D-glucose
45. dTDP-D-glucose <-> H2O + dTDP-4-dehydro-6-deoxy-D-glucose
   dTDP-glucose 4,6-dehydratase (EC 4.2.1.46): Aneurinibacillus thermoaerophilus rmlB (Q93F85); Escherichia coli rfbB (P55293)
46. 4,6-Dideoxy-4-oxo-dTDP-D-glucose <-> dTDP-4-dehydro-beta-L-rhamnose
47. 4,6-Dideoxy-4-oxo-dTDP-D-glucose <-> 3,6-Dideoxy-3-oxo-dTDP-D-glucose
48. 2 NAD+ + H2O + UDP-N-acetyl-D-galactosamine <-> 2 NADH + 2 H+ + UDP-N-acetyl-D-galactosaminuronic acid
49. 2 NAD+ + H2O + UDP-N-acetyl-D-mannosamine <-> 2 NADH + 2 H+ + UDP-N-acetyl-D-mannosaminouronate
   UDP-N-acetyl-D-mannosamine dehydrogenase (EC 1.1.1.336): Escherichia coli wecC (P27829); Methanococcus maripaludis wecC (Q6LZC3)
   activators (+): K+; N-Acetylglucosamine 1-phosphate
50. UDPgalactose <-> UDP-D-galacto-1,4-furanose
51. UDPglucuronate <-> UDP-D-galacturonate
   UDP-glucuronate 4-epimerase (EC 5.1.3.6): Anabaena flos-aquae; Arabidopsis thaliana GAE4 (O22141), GAE1 (Q9M0B6)
   inhibitors (-): AMP; NAD+; NADP+; UDPglucose; UDPxylose; UMP
52. UDPglucuronate <-> UDP-L-iduronate
53. UDP-D-galactose <-> UDP-D-galacto-1,4-furanose
54. GDPmannose <-> H2O + GDP-4-dehydro-D-rhamnose
   GDP-mannose 4,6-dehydratase (EC 4.2.1.47): Escherichia coli gmd (P0AC88)
55. GDP-D-mannose <-> H2O + n+1 GDP-4-dehydro-D-rhamnose